Organism: Bos taurus
Type: enzyme
EC: 1.1.1.27
General function: Energy production and conversion

Pathways
(S)-lactate from pyruvate: step 1/1; Fermentation; Pyruvate fermentation to lactate

Associated metabolites
L-Lactic acid; Pyruvic acid; NAD; NADH

Protein: L-lactate dehydrogenase B chain (gene LDHB, UniProt Q5E9B1, BMDBP00574)